TNFRSF10B: innate immunity interactions
Curated in InnateDB. Organism: Homo sapiens.

- Complex of 3 interactors (physical association). anti bait coimmunoprecipitation, epithelial cell, lung cancer cell line, PMID 22421964
- Complex of 3 interactors (physical association; TNFRSF10B dna). chromatin immunoprecipitation assays, epithelial cell, osteosarcoma cell line, PMID 16990795
- Complex of 7 interactors (physical association). confocal microscopy, epithelial cell, carcinoma cell line, PMID 24120475; coimmunoprecipitation, epithelial cell, carcinoma cell, PMID 24120475
- TNFRSF10B interacts with BCL6 (physical association; TNFRSF10B dna). chromatin immunoprecipitation assay, B cell, ascites, PMID 19965633
- TNFRSF10B interacts with DDX5 (physical association). coimmunoprecipitation, pancreatic ductal cell, pancreatic adenocarcinoma cell line, PMID 24120475
- TNFRSF10B interacts with DGCR8 (physical association). coimmunoprecipitation, epithelial cell, carcinoma cell line, PMID 24120475
- TNFRSF10B interacts with DROSHA (physical association). coimmunoprecipitation, epithelial cell, carcinoma cell line, PMID 24120475
- TNFRSF10B interacts with HNRNPA1 (physical association). coimmunoprecipitation, pancreatic ductal cell, pancreatic adenocarcinoma cell line, PMID 24120475
- TNFRSF10B interacts with ILF2 (physical association). coimmunoprecipitation, pancreatic ductal cell, pancreatic adenocarcinoma cell line, PMID 24120475
- TNFRSF10B interacts with ILF3 (physical association). coimmunoprecipitation, pancreatic ductal cell, pancreatic adenocarcinoma cell line, PMID 24120475
- TNFRSF10B interacts with IRF5 (physical association; TNFRSF10B dna). chromatin immunoprecipitation assays, epithelial cell, colorectal cancer cell line, PMID 19028697
- TNFRSF10B interacts with NFKB2 (physical association; TNFRSF10B dna). chromatin immunoprecipitation assays, fibroblast, foreskin fibroblast cell line, PMID 16990795
- TNFRSF10B interacts with PRDM1 (physical association; TNFRSF10B dna). chromatin immunoprecipitation assay, B cell, plasmacytoma cell line, PMID 20421211
- TNFRSF10B interacts with TP53 (physical association; TNFRSF10B dna). chromatin immunoprecipitation assays, epithelial cell, osteosarcoma cell line, PMID 16990795; unspecified method, PMID 10777207
- TNFRSF10B physically interacts with CASP8 (physical interaction; CASP8 dna). gst pull down, T cell, T-lymphocyte cell line, PMID 12721308; coimmunoprecipitation, monocyte, histiocytic lymphoma cell, PMID 17047155; enzymatic study, PMID 19343040
- TNFRSF10B physically interacts with FADD (physical interaction). gst pull down, T cell, T-lymphocyte cell line, PMID 12721308; two hybrid, PMID 15452120; anti tag coimmunoprecipitation, epithelial cell, cervical cancer cell line, PMID 15452120
- TNFRSF10B physically interacts with TNFSF10 (physical interaction). anti tag coimmunoprecipitation, B cell, B-lymphoblastoid cell line, PMID 10894161; coimmunoprecipitation, epithelial cell, connective tissue, PMID 16227629; x-ray crystallography, PMID 10549288; x-ray crystallography, PMID 10542098; pull down, PMID 10549288; pull down, PMID 11094155; x-ray crystallography, PMID 15110168; coimmunoprecipitation, PMID 15688023
- TNFRSF10B physically interacts with TNFSF10 (physical interaction; TNFSF10 dna). anti tag coimmunoprecipitation, B cell, B-lymphoblastoid cell line, PMID 10894161; coimmunoprecipitation, epithelial cell, connective tissue, PMID 16227629; x-ray crystallography, PMID 10549288; x-ray crystallography, PMID 10542098; pull down, PMID 10549288; pull down, PMID 11094155; x-ray crystallography, PMID 15110168; coimmunoprecipitation, PMID 15688023
- TNFRSF10B physically interacts with TRAF2 (physical interaction). gst pull down, T cell, T-lymphocyte cell line, PMID 12721308